Dextroamphetamine
Rattus norvegicus, Comparative Toxicogenomics Database, MeSH D003913

Dextroamphetamine results in increased expression of mRNA:
- A2m, Adam1a, Crhbp, Cxcr3, Fut4, Gimap5, Gper1, Grk6, Htr5a, Inha, Mgst1, Slc29a2 (PMID 16715494)
- Atf2, Atf3, Atf4 (PMID 18305237)
- Pdyn, Penk, Tac1 (PMID 11532335)
- Eif4g2, Jun (PMID 10336889)
- Fosb, Junb (PMID 1347779)
- Prkcd, Sod1 (PMID 19497417)
- Arc (PMID 17499349)
- Bdnf (PMID 12213320)
- Camk2b (PMID 17603807)
- Egr1 (PMID 11750902)
- Fos (PMID 11160452)
- Gap43 (PMID 11377751)
- Gpr83 (PMID 11698613)
- Grm5 (PMID 11303782)
- Grm8 (PMID 18255232)
- Prl (PMID 11440201)
- Rgs4 (PMID 12270694)
- Stx1b (PMID 16359582)

Dextroamphetamine results in decreased expression of mRNA:
- B3galt4, Cacna1g, Ctsk, Cyp27a1, Mbl2, Myh7 (PMID 16715494)
- Creb1 (PMID 18475255)
- Gap43 (PMID 11377751)
- Grm5 (PMID 11303782)
- Npy (PMID 19497417)
- Penk (PMID 12523490)
- Prl (PMID 11440201)
- Rgs4 (PMID 12270694)

Dextroamphetamine results in increased expression of protein:
- Cdk5r1, Pak1 (PMID 18991853)
- Prkcd, Sod1 (PMID 19497417)
- Bdnf (PMID 12213320)
- Calca (PMID 11398184)
- Fos (PMID 12105094)
- Fosb (PMID 16678866)
- Grm5 (PMID 11665859)
- Penk (PMID 16904191)
- Ppp1r9b (PMID 19046390)
- Slc17a7 (PMID 19932152)

Dextroamphetamine results in decreased expression of protein:
- Bdnf (PMID 16460767)
- Chrm1 (PMID 18806925)
- Ngf (PMID 17434716)
- Npy (PMID 19497417)
- Prl (PMID 11440201)
- Rgs4 (PMID 16539683)
- Slc6a3 (PMID 15900317)
- Syp (PMID 11368965)

Dextroamphetamine affects the expression of mRNA:
- Arc, Egr1, Jun (PMID 17049170)
- Oprd1, Oprm1 (PMID 12629526)
- Bdnf (PMID 19222557)

Dextroamphetamine results in increased phosphorylation of protein:
- Creb1, Elk1, Mapk1, Mapk3 (PMID 12377393)
- Pak1 (PMID 18991853)

Dextroamphetamine results in decreased activity of protein:
- Cs (PMID 17367908)
- Kcnj1 (PMID 18571730)

Dextroamphetamine affects the expression of protein:
- Fosb (PMID 12726824)
- Stx1a (PMID 11368965)

Dextroamphetamine affects the expression of mRNA alternative form:
- Bcl2l1 (PMID 10336889)

Dextroamphetamine affects the activity of protein:
- Cat (PMID 16770742)

Dextroamphetamine results in increased activity of protein:
- Cdk5 (PMID 18991853)

Dextroamphetamine results in increased cleavage of protein:
- Cdk5r1 (PMID 18991853)

Interactions in context:
- Lithium inhibits the reaction [Dextroamphetamine results in decreased expression of BDNF protein] (PMID 16460767)
- Valproic Acid inhibits the reaction [Dextroamphetamine results in decreased expression of BDNF protein] (PMID 16460767)
- Raclopride inhibits the reaction [Dextroamphetamine results in increased expression of CALCA protein] (PMID 11398184)
- SCH 23390 inhibits the reaction [Dextroamphetamine results in increased expression of CALCA protein] (PMID 11398184)
- Clozapine inhibits the reaction [Dextroamphetamine results in decreased expression of CHRM1 protein] (PMID 18806925)
- 6-methyl-2-(phenylethynyl)pyridine inhibits the reaction [Dextroamphetamine results in increased phosphorylation of CREB1 protein] (PMID 12377393)
- N-phenyl-7-(hydroxyimino)cyclopropa(b)chromen-1a-carboxamide inhibits the reaction [Dextroamphetamine results in increased phosphorylation of CREB1 protein] (PMID 12377393)
- Lithium inhibits the reaction [Dextroamphetamine results in decreased activity of CS protein] (PMID 17367908)
- Valproic Acid inhibits the reaction [Dextroamphetamine results in decreased activity of CS protein] (PMID 17367908)
- [Caffeine co-treated with Dextroamphetamine] affects the expression of EGR1 mRNA (PMID 16771831)
- Reserpine promotes the reaction [Dextroamphetamine results in increased expression of EGR1 mRNA] (PMID 1347779)
- SCH 23390 inhibits the reaction [Dextroamphetamine results in increased expression of EGR1 mRNA] (PMID 1347779)
- SCH 23390 inhibits the reaction [Reserpine promotes the reaction [Dextroamphetamine results in increased expression of EGR1 mRNA]] (PMID 1347779)
- 6-methyl-2-(phenylethynyl)pyridine inhibits the reaction [Dextroamphetamine results in increased phosphorylation of ELK1 protein] (PMID 12377393)
- N-phenyl-7-(hydroxyimino)cyclopropa(b)chromen-1a-carboxamide inhibits the reaction [Dextroamphetamine results in increased phosphorylation of ELK1 protein] (PMID 12377393)
- 3-(2-carboxypiperazin-4-yl)propyl-1-phosphonic acid inhibits the reaction [Dextroamphetamine results in increased expression of FOS mRNA] (PMID 12807422)
- 6-methyl-2-(phenylethynyl)pyridine inhibits the reaction [Dextroamphetamine results in increased expression of FOS protein] (PMID 12377393)
- [Dextroamphetamine co-treated with Phencyclidine] promotes the reaction [FOS protein binds to FOS promoter] (PMID 12510024, 12510024)
- [Dextroamphetamine co-treated with Phencyclidine] promotes the reaction [SRF protein binds to FOS promoter] (PMID 12510024)
- [Dextroamphetamine co-treated with Phencyclidine] results in increased expression of FOS protein (PMID 12510024)
- Dextroamphetamine promotes the reaction [FOS protein binds to FOS promoter] (PMID 12510024, 12510024)
- Dextroamphetamine promotes the reaction [SRF protein binds to FOS promoter] (PMID 12510024)
- Dizocilpine Maleate inhibits the reaction [Dextroamphetamine results in increased expression of FOS mRNA] (PMID 12807422)
- ecopipam inhibits the reaction [Dextroamphetamine results in increased expression of FOS mRNA] (PMID 12807422)
- ifenprodil inhibits the reaction [Dextroamphetamine results in increased expression of FOS mRNA] (PMID 12807422)
- N-phenyl-7-(hydroxyimino)cyclopropa(b)chromen-1a-carboxamide inhibits the reaction [Dextroamphetamine results in increased expression of FOS protein] (PMID 12377393)
- [Phencyclidine co-treated with Dextroamphetamine] results in increased expression of FOS protein (PMID 16678866)
- SCH 23390 inhibits the reaction [Dextroamphetamine results in increased expression of FOS mRNA] (PMID 12807422)
- Dextroamphetamine deficiency affects the reaction [Dextroamphetamine affects the expression of FOSB protein] (PMID 12726824)
- [Phencyclidine co-treated with Dextroamphetamine] results in increased expression of FOSB protein (PMID 16678866)
- GDNF protein affects the susceptibility to Dextroamphetamine (PMID 12429192)
- GDNF protein affects the susceptibility to [Dextroamphetamine co-treated with Oxidopamine] (PMID 11771942)
- GDNF protein affects the susceptibility to [Oxidopamine co-treated with Dextroamphetamine] (PMID 11312561)
- Cycloheximide inhibits the reaction [Dextroamphetamine results in increased expression of GRM5 mRNA] (PMID 11665859)
- Cycloheximide inhibits the reaction [Dextroamphetamine results in increased expression of GRM5 protein] (PMID 11665859)
- Dactinomycin inhibits the reaction [Dextroamphetamine results in increased expression of GRM5 mRNA] (PMID 11665859)
- Dactinomycin inhibits the reaction [Dextroamphetamine results in increased expression of GRM5 protein] (PMID 11665859)
- Reserpine promotes the reaction [Dextroamphetamine results in increased expression of JUNB mRNA] (PMID 1347779)
- SCH 23390 inhibits the reaction [Dextroamphetamine results in increased expression of JUNB mRNA] (PMID 1347779)
- SCH 23390 inhibits the reaction [Reserpine promotes the reaction [Dextroamphetamine results in increased expression of JUNB mRNA]] (PMID 1347779)
- [Phencyclidine co-treated with Dextroamphetamine] results in increased expression of JUND protein (PMID 16678866)
- 6-methyl-2-(phenylethynyl)pyridine inhibits the reaction [Dextroamphetamine results in increased phosphorylation of MAPK1 protein] (PMID 12377393)
- N-phenyl-7-(hydroxyimino)cyclopropa(b)chromen-1a-carboxamide inhibits the reaction [Dextroamphetamine results in increased phosphorylation of MAPK1 protein] (PMID 12377393)
- U 0126 inhibits the reaction [Dextroamphetamine results in increased phosphorylation of MAPK1 protein] (PMID 16459022)
- 6-methyl-2-(phenylethynyl)pyridine inhibits the reaction [Dextroamphetamine results in increased phosphorylation of MAPK3 protein] (PMID 12377393)
- N-phenyl-7-(hydroxyimino)cyclopropa(b)chromen-1a-carboxamide inhibits the reaction [Dextroamphetamine results in increased phosphorylation of MAPK3 protein] (PMID 12377393)
- U 0126 inhibits the reaction [Dextroamphetamine results in increased phosphorylation of MAPK3 protein] (PMID 16459022)
- LY 306740 inhibits the reaction [Dextroamphetamine results in increased expression of PDYN mRNA] (PMID 11897087)
- SL 327 inhibits the reaction [Dextroamphetamine results in increased expression of PDYN mRNA] (PMID 16459022)
- U 0126 inhibits the reaction [Dextroamphetamine results in increased expression of PDYN mRNA] (PMID 16459022)
- U 69593 inhibits the reaction [Dextroamphetamine results in increased expression of PDYN mRNA] (PMID 11532335)
- LY 306740 inhibits the reaction [Dextroamphetamine results in increased expression of PENK mRNA] (PMID 11897087)
- SL 327 inhibits the reaction [Dextroamphetamine results in increased expression of PENK mRNA] (PMID 16459022)
- U 0126 inhibits the reaction [Dextroamphetamine results in increased expression of PENK mRNA] (PMID 16459022)
- U 69593 inhibits the reaction [Dextroamphetamine results in increased expression of PENK mRNA] (PMID 11532335)
- Dextroamphetamine promotes the reaction [eticlopride results in decreased expression of RGS4 mRNA] (PMID 16539683)
- Dextroamphetamine promotes the reaction [SCH 23390 results in increased expression of RGS4 mRNA] (PMID 16539683)
- SHH protein modified form affects the susceptibility to [Dextroamphetamine co-treated with Oxidopamine] (PMID 11771942)
- Dextroamphetamine inhibits the reaction [SLC6A2 protein results in increased uptake of 1-Methyl-4-phenylpyridinium] (PMID 24841869)
- Dextroamphetamine inhibits the reaction [SLC6A3 protein results in increased uptake of 1-Methyl-4-phenylpyridinium] (PMID 24841869)
- Dextroamphetamine inhibits the reaction [SLC6A4 protein results in increased uptake of Serotonin] (PMID 24841869)
- TAAR1 protein results in increased uptake of Dextroamphetamine (PMID 30776375)
- LY 306740 inhibits the reaction [Dextroamphetamine results in increased expression of TAC1 mRNA] (PMID 11897087)
- U 69593 inhibits the reaction [Dextroamphetamine results in increased expression of TAC1 mRNA] (PMID 11532335)
- TACR1 protein affects the susceptibility to Dextroamphetamine (PMID 11897087)

Effects on cell and tissue processes:
- Dextroamphetamine inhibits the reaction [Nicotine affects calcium ion transport], in Superior Cervical Ganglion, Neurons (PMID 27260673)
- Dextroamphetamine results in increased membrane lipid catabolic process, in Brain (PMID 11210722)
- Dizocilpine Maleate inhibits the reaction [Dextroamphetamine results in increased membrane lipid catabolic process], in Brain (PMID 11210722)
- Dextroamphetamine inhibits the reaction [Nicotine affects monoatomic ion transmembrane transport], in Superior Cervical Ganglion, Neurons (PMID 27260673)
- Dextroamphetamine results in decreased positive regulation of multicellular organism growth (PMID 27373168)
- Dextroamphetamine results in increased regulation of blood pressure, in Cardiovascular System (PMID 7391984)
- Reserpine inhibits the reaction [Dextroamphetamine results in increased regulation of blood pressure], in Cardiovascular System (PMID 7391984)
- Reserpine promotes the reaction [Dextroamphetamine results in increased regulation of blood pressure], in Cardiovascular System (PMID 7391984)
- Dextroamphetamine results in increased regulation of heart rate, in Cardiovascular System (PMID 11271399)
- Dextroamphetamine results in increased regulation of heart rate, in Heart (PMID 7391984)
- Dextroamphetamine results in increased response to oxidative stress, in Brain (PMID 11210722)
- Dextroamphetamine results in increased vasodilation, in Cerebral Cortex, Blood Vessels (PMID 3795972)
- Indomethacin inhibits the reaction [Dextroamphetamine results in increased vasodilation], in Cerebral Cortex, Blood Vessels (PMID 3795972)
